Organism: Homo sapiens
Category: Metabolite Pathway / Disease

Description:
17-alpha-hydroxylase deficiency, also known as congenital adrenal hyperplasia (CAH) due to 17-alpha-hydroxylase deficiency or congenital adrenal hyperplasia type 5, is a rare inborn error of metabolism (IEM) and autosomal recessive disorder of the steroidogenesis pathway. It is caused by a mutation in the CYP17A1 gene which encodes the enzyme steroid 17-alpha-hydroxylase. This enzyme hydroxylates both progesterone and pregnenolone into 17-hydroxyprogesterone and 17a-hydroxypregnenolone respectively in the mitochondria, as well as hydroxylating 21-deoxycortisol to 11b-hydroxyprogesterone within the endoplasmic reticulum. When mutated, it leads to an accumulation of pregnenolone, progesterone, deoxycorticosterone and 11-dehydrocorticosterone throughout the cell. 17-alpha hydroxylase deficiency is characterized by a deficiency of sex steroids, as well as glucocorticoids. Symptoms include male undervirilization, as well as lack of development during puberty including amenorrhea for females. Low levels of potassium in the blood due to the increased levels of mineralocorticoids can occur, as well as hypertension. Treatment with dexamethasone has been able to normalize blood pressure and blood potassium levels. It is estimated that 17-alpha-hydroxylase deficiency affects 1 in 1,000,000 individuals.

Proteins:
Steroid 21-hydroxylase (CYP21A2, P08686); Cytochrome P450 11B1, mitochondrial (CYP11B1, P15538); Cholesterol side-chain cleavage enzyme, mitochondrial (CYP11A1, P05108); Corticosteroid 11-beta-dehydrogenase isozyme 2 (HSD11B2, P80365); Corticosteroid 11-beta-dehydrogenase isozyme 1 (HSD11B1, P28845); Reduced adrenal ferredoxin; Oxidized adrenal ferredoxin; Steroid 17-alpha-hydroxylase/17,20 lyase (CYP17A1, P05093); 3-oxo-5-beta-steroid 4-dehydrogenase (AKR1D1, P51857); 3 beta-hydroxysteroid dehydrogenase/Delta 5-->4-isomerase type 1 (HSD3B1, P14060); 3 beta-hydroxysteroid dehydrogenase/Delta 5-->4-isomerase type 2 (HSD3B2, P26439); Cytochrome P450 11B2, mitochondrial (CYP11B2, P19099); Aldo-keto reductase family 1 member C4 (AKR1C4, P17516)

Metabolites:
11-Dehydrocorticosterone; 11b,17a,21-Trihydroxypreg-nenolone; 11b,21-Dihydroxy-3,20-oxo-5b-pregnan-18-al; 11b,21-Dihydroxy-5b-pregnane-3,20-dione; 11b-Hydroxyprogesterone; 17-Hydroxyprogesterone; 17a,20a-Dihydroxycholesterol; 17a,21-Dihydroxy-5b-pregnane-3,11,20-trione; 17a-Hydroxypregnenolone; 17α,21-Dihydroxypregnenolone; 18-Hydroxycorticosterone; 20a,22b-Dihydroxycholesterol; 20α-Hydroxycholesterol; 21-Deoxycortisol; 21-Hydroxy-5b-pregnane-3,11,20-trione; 21-Hydroxypregnenolone; 22b-Hydroxycholesterol; 3a,11b,21-Trihydroxy-20-oxo-5b-pregnan-18-al; 3a,21-Dihydroxy-5b-pregnane-11,20-dione; 3a-Hydroxy-5b-pregnane-20-one; 4-Methylpentanal; 5a-Pregnane-3,20-dione; Acceptor; Aldosterone; Cholesterol; Cortexolone; Corticosterone; Cortisol; Cortisone; Deoxycorticosterone; Dihydrocortisol; Hydrogen Ion; NAD; NADH; NADP; NADPH; Oxygen; Pregnenolone; Progesterone; Reduced acceptor; Tetrahydrocorticosterone; Tetrahydrocortisol; Tetrahydrocortisone; Water

Reactions:
1. Reduced adrenal ferredoxin + Cholesterol + Hydrogen Ion + Oxygen => Water + Oxidized adrenal ferredoxin + 22b-Hydroxycholesterol; enzyme: Cholesterol side-chain cleavage enzyme, mitochondrial (CYP11A1); EC 1.14.15.6; in Mitochondrion
2. Reduced adrenal ferredoxin + Hydrogen Ion + 22b-Hydroxycholesterol + Oxygen => Water + Oxidized adrenal ferredoxin + 20a,22b-Dihydroxycholesterol; enzyme: Cholesterol side-chain cleavage enzyme, mitochondrial (CYP11A1); EC 1.14.15.6; in Mitochondrion
3. 2 Reduced adrenal ferredoxin + 2 Hydrogen Ion + 20a,22b-Dihydroxycholesterol + Oxygen => Pregnenolone + 2 Water + 2 Oxidized adrenal ferredoxin + 4-Methylpentanal; enzyme: Cholesterol side-chain cleavage enzyme, mitochondrial (CYP11A1); EC 1.14.15.6; in Mitochondrion
4. Pregnenolone + NAD => NADH + Progesterone + Hydrogen Ion; enzyme: 3 beta-hydroxysteroid dehydrogenase/Delta 5-->4-isomerase type 1 (HSD3B1); in Endoplasmic Reticulum Membrane
5. Transport: Progesterone [Endoplasmic Reticulum] => Progesterone [Cytoplasm]
6. Reduced adrenal ferredoxin + Progesterone + Oxygen => 11b-Hydroxyprogesterone + Water + Oxidized adrenal ferredoxin; enzyme: Cytochrome P450 11B2, mitochondrial (CYP11B2); in Mitochondrion
7. Hydrogen Ion + NADPH + Progesterone <=> 5a-Pregnane-3,20-dione + NADP; enzyme: 3-oxo-5-beta-steroid 4-dehydrogenase (AKR1D1); EC 1.3.1.3; in Cytoplasm
8. Reduced adrenal ferredoxin + Cholesterol + Hydrogen Ion + Oxygen => Water + Oxidized adrenal ferredoxin + 20α-Hydroxycholesterol; enzyme: Cholesterol side-chain cleavage enzyme, mitochondrial (CYP11A1); EC 1.14.15.6; in Mitochondrion
9. 20α-Hydroxycholesterol + Reduced adrenal ferredoxin + Hydrogen Ion + Oxygen => Water + Oxidized adrenal ferredoxin + 20a,22b-Dihydroxycholesterol; enzyme: Cholesterol side-chain cleavage enzyme, mitochondrial (CYP11A1); EC 1.14.15.6; in Mitochondrion
10. 20α-Hydroxycholesterol + NADPH + Hydrogen Ion + Oxygen => Water + 17a,20a-Dihydroxycholesterol + NADP; enzyme: Steroid 17-alpha-hydroxylase/17,20 lyase (CYP17A1); in Mitochondrion
11. Reduced adrenal ferredoxin + Hydrogen Ion + 17a,20a-Dihydroxycholesterol + Oxygen => Water + Oxidized adrenal ferredoxin + 4-Methylpentanal + 17a-Hydroxypregnenolone; enzyme: Cholesterol side-chain cleavage enzyme, mitochondrial (CYP11A1); EC 1.14.15.6; in Mitochondrion
12. Oxygen + NADPH + 17a-Hydroxypregnenolone + Hydrogen Ion <=> Water + 17α,21-Dihydroxypregnenolone + NADP; enzyme: Steroid 21-hydroxylase (CYP21A2); EC 1.14.99.10; in Endoplasmic Reticulum Membrane
13. NAD + 17α,21-Dihydroxypregnenolone => NADH + Cortexolone + Hydrogen Ion; enzyme: 3 beta-hydroxysteroid dehydrogenase/Delta 5-->4-isomerase type 1 (HSD3B1); in Endoplasmic Reticulum Membrane
14. Cortexolone + Reduced adrenal ferredoxin + Oxygen => Cortisol + Water + Oxidized adrenal ferredoxin; enzyme: Cytochrome P450 11B1, mitochondrial (CYP11B1); EC 1.14.15.4; in Mitochondrion
15. Cortisol + NADP => Cortisone + NADPH + Hydrogen Ion; enzyme: Corticosteroid 11-beta-dehydrogenase isozyme 2 (HSD11B2); EC 1.1.1.-; in Endoplasmic Reticulum Membrane
16. NADH + Cortisol + Hydrogen Ion <=> NAD + 11b,17a,21-Trihydroxypreg-nenolone; enzyme: 3 beta-hydroxysteroid dehydrogenase/Delta 5-->4-isomerase type 2 (HSD3B2); in Endoplasmic Reticulum Membrane
17. Reduced adrenal ferredoxin + 17α,21-Dihydroxypregnenolone + Oxygen => Water + Oxidized adrenal ferredoxin + 11b,17a,21-Trihydroxypreg-nenolone; enzyme: Cytochrome P450 11B1, mitochondrial (CYP11B1); EC 1.14.15.4; in Mitochondrion
18. NAD + 17a-Hydroxypregnenolone => NADH + 17-Hydroxyprogesterone + Hydrogen Ion; enzyme: 3 beta-hydroxysteroid dehydrogenase/Delta 5-->4-isomerase type 1 (HSD3B1); in Endoplasmic Reticulum Membrane
19. Reduced adrenal ferredoxin + 17-Hydroxyprogesterone + Oxygen => Water + Oxidized adrenal ferredoxin + 21-Deoxycortisol; enzyme: Cytochrome P450 11B1, mitochondrial (CYP11B1); EC 1.14.15.4; in Mitochondrion
20. Tetrahydrocorticosterone + NADP <=> 11b,21-Dihydroxy-5b-pregnane-3,20-dione + NADPH; enzyme: Aldo-keto reductase family 1 member C4 (AKR1C4); in Cytoplasm
21. 3a-Hydroxy-5b-pregnane-20-one + NADP <=> Hydrogen Ion + 5a-Pregnane-3,20-dione + NADPH; enzyme: Aldo-keto reductase family 1 member C4 (AKR1C4); in Cytoplasm
22. 11b,21-Dihydroxy-3,20-oxo-5b-pregnan-18-al + NADP => Aldosterone + NADPH; enzyme: 3-oxo-5-beta-steroid 4-dehydrogenase (AKR1D1); EC 1.3.1.3; in Cytoplasm
23. Tetrahydrocortisol + NADP <=> Hydrogen Ion + Dihydrocortisol + NADPH; enzyme: Aldo-keto reductase family 1 member C4 (AKR1C4); in Cytoplasm
24. Dihydrocortisol + NADP <=> Hydrogen Ion + Cortisol + NADPH; enzyme: 3-oxo-5-beta-steroid 4-dehydrogenase (AKR1D1); EC 1.3.1.3; in Cytoplasm
25. 11b,21-Dihydroxy-3,20-oxo-5b-pregnan-18-al + NADPH => 3a,11b,21-Trihydroxy-20-oxo-5b-pregnan-18-al + NADP; enzyme: Aldo-keto reductase family 1 member C4 (AKR1C4); in Cytoplasm
26. Tetrahydrocortisone + NADP <=> Hydrogen Ion + 17a,21-Dihydroxy-5b-pregnane-3,11,20-trione + NADPH; enzyme: Aldo-keto reductase family 1 member C4 (AKR1C4); in Cytoplasm
27. 17a,21-Dihydroxy-5b-pregnane-3,11,20-trione + NADP <=> Hydrogen Ion + Cortisone + NADPH; enzyme: 3-oxo-5-beta-steroid 4-dehydrogenase (AKR1D1); EC 1.3.1.3; in Cytoplasm
28. Tetrahydrocorticosterone + NADP => 3a,21-Dihydroxy-5b-pregnane-11,20-dione + NADPH + Hydrogen Ion; enzyme: Corticosteroid 11-beta-dehydrogenase isozyme 1 (HSD11B1); EC 1.1.1.146; in Endoplasmic Reticulum Membrane
29. 3a,21-Dihydroxy-5b-pregnane-11,20-dione + NADP => 21-Hydroxy-5b-pregnane-3,11,20-trione + Hydrogen Ion + NADPH; enzyme: Aldo-keto reductase family 1 member C4 (AKR1C4); in Cytoplasm
30. 21-Deoxycortisol + Oxygen + Reduced acceptor => Water + Acceptor + Cortisol; enzyme: Steroid 21-hydroxylase (CYP21A2); EC 1.14.99.10; in Endoplasmic Reticulum Membrane
31. Water + 21-Deoxycortisol + Acceptor => Oxygen + Reduced acceptor + 11b-Hydroxyprogesterone; enzyme: Steroid 17-alpha-hydroxylase/17,20 lyase (CYP17A1); in Endoplasmic Reticulum Membrane
32. Oxygen + Reduced acceptor + 11b-Hydroxyprogesterone => Water + Corticosterone + Acceptor; enzyme: Steroid 21-hydroxylase (CYP21A2); EC 1.14.99.10; in Endoplasmic Reticulum Membrane
33. Corticosterone => 11b,21-Dihydroxy-5b-pregnane-3,20-dione; spontaneous; in Cytoplasm
34. Reduced adrenal ferredoxin + Oxygen + Corticosterone => Water + Oxidized adrenal ferredoxin + 18-Hydroxycorticosterone; enzyme: Cytochrome P450 11B1, mitochondrial (CYP11B1); EC 1.14.15.4; in Mitochondrion
35. Reduced adrenal ferredoxin + 18-Hydroxycorticosterone + Oxygen => 2 Water + Oxidized adrenal ferredoxin + Aldosterone; enzyme: Cytochrome P450 11B2, mitochondrial (CYP11B2); in Mitochondrion
36. Corticosterone + NADP => 11-Dehydrocorticosterone + NADPH; enzyme: Corticosteroid 11-beta-dehydrogenase isozyme 2 (HSD11B2); EC 1.1.1.-; in Endoplasmic Reticulum
37. 11-Dehydrocorticosterone => 21-Hydroxy-5b-pregnane-3,11,20-trione; spontaneous; in Cytoplasm
38. Oxygen + Progesterone + Reduced acceptor => Water + 17-Hydroxyprogesterone + Acceptor; enzyme: Steroid 17-alpha-hydroxylase/17,20 lyase (CYP17A1); in Endoplasmic Reticulum Membrane
39. Oxygen + 17-Hydroxyprogesterone + Reduced acceptor => Water + Acceptor + Cortexolone; enzyme: Steroid 21-hydroxylase (CYP21A2); EC 1.14.99.10; in Endoplasmic Reticulum Membrane
40. Oxygen + Progesterone + Reduced acceptor => Water + Acceptor + Deoxycorticosterone; enzyme: Steroid 21-hydroxylase (CYP21A2); EC 1.14.99.10; in Endoplasmic Reticulum Membrane
41. Reduced adrenal ferredoxin + Deoxycorticosterone + Oxygen => Water + Oxidized adrenal ferredoxin + Corticosterone; enzyme: Cytochrome P450 11B1, mitochondrial (CYP11B1); EC 1.14.15.4; in Mitochondrion
42. Oxygen + Pregnenolone + Reduced acceptor => Water + Acceptor + 21-Hydroxypregnenolone; enzyme: Steroid 21-hydroxylase (CYP21A2); EC 1.14.99.10; in Endoplasmic Reticulum Membrane
43. NAD + 21-Hydroxypregnenolone => NADH + Deoxycorticosterone + Hydrogen Ion; enzyme: 3 beta-hydroxysteroid dehydrogenase/Delta 5-->4-isomerase type 1 (HSD3B1); in Endoplasmic Reticulum Membrane
44. Oxygen + Pregnenolone + Reduced acceptor => Water + Acceptor + 17a-Hydroxypregnenolone; enzyme: Steroid 17-alpha-hydroxylase/17,20 lyase (CYP17A1); in Endoplasmic Reticulum Membrane

Linked pathways:
Steroid Biosynthesis (SMP0000023) via Cholesterol

References:
PMID 9221272, PMID 26862015, PMID 3061784, PMID 13092959, PMID 23770321, PMID 1654556, PMID 1944596, PMID 29162485, PMID 9226548, PMID 6282849, PMID 8274401, PMID 7650035, PMID 7626489, PMID 20522910, PMID 18407998, PMID 18848863, PMID 1594605, PMID 1346492, PMID 8439335

Pathway: 17-alpha-Hydroxylase Deficiency (CYP17) (SMP0000566, PW000542)